IL6ST: innate immunity interactions
Curated in InnateDB. Organism: Homo sapiens.

Complex of 3 interactors (physical association). solid phase assay, PMID 14656210; chromatography technology, PMID 15895091; electron microscopy, PMID 15895091
GRB2 interacts with IL6ST (physical association). anti bait coimmunoprecipitation, B cell, plasmacytoma cell line, PMID 9013873; pull down, B cell, plasmacytoma cell line, PMID 9013873; affinity chromatography technology, PMID 9013873
IL6ST interacts with IL11 (physical association). experimental interaction detection, PMID 8360477; coimmunoprecipitation, PMID 9560294
IL6ST interacts with IL11RA (physical association). coimmunoprecipitation, PMID 10504396
IL6ST interacts with IL6R (physical association). anti bait coimmunoprecipitation, PMID 7744875; solid phase assay, PMID 8706672; coimmunoprecipitation, B cell, plasmacytoma cell line, PMID 2788034; coimmunoprecipitation, PMID 9694899; anti bait coimmunoprecipitation, B cell, plasmacytoma cell line, PMID 2788034; affinity chromatography technology, PMID 2788034
IL6ST interacts with Stat3 (physical association). pull down, PMID 10982829; pull down, epithelial cell, embryonic kidney cell line, PMID 24013128
IL6ST interacts with VAV1 (physical association). pull down, B cell, plasmacytoma cell line, PMID 9013873
IL6ST physically associates with IL6ST (physical association). coimmunoprecipitation, PMID 8940087
IL6ST physically interacts with IL11RA (physical interaction). coimmunoprecipitation, PMID 8940087
TRAF5 interacts with IL6ST (physical association). coimmunoprecipitation, epithelial cell, embryonic kidney cell line, PMID 24681564